Organism: Xanthomonas citri pv. citri (strain 306)

Sub-pathway: sn-glycerol 3-phosphate from glycerol
Step 1 of 1: Glycerol kinase, gene glpK (XAC0358), UniProt Q8PQG7, EC 2.7.1.30
  glycerol + ATP = sn-glycerol 3-phosphate + ADP + H(+) [RHEA:21644]
  Regulation: Inhibited by fructose 1,6-bisphosphate (FBP).
  Function: Key enzyme in the regulation of glycerol uptake and metabolism. Catalyzes the phosphorylation of glycerol to yield sn-glycerol 3-phosphate.
  Evidence for the pathway: by sequence model

Pathway: glycerol degradation via glycerol kinase pathway (polyol metabolism) in Xanthomonas citri pv. citri (strain 306).
